MNXR167310: 1-acylglycerol-3-phosphate O-acyltransferase

Reaction: (5Z,8Z,11Z,14Z)-eicosatetraenoyl-CoA (MNXM1104493) + a 1-acyl-sn-glycero-3-phosphate (MNXM728506) = a 1-acyl-2-(5Z,8Z,11Z,14Z)-eicosatetraenoyl-sn-glycero-3-phosphate (MNXM150002) + CoA (MNXM727276)
Not balanced or not checked.
EC numbers: 2.3.1.51 (1-acylglycerol-3-phosphate O-acyltransferase)

The same reaction in each source database:
- MetaCyc RXN-20528: arachidonoyl-CoA + a 2-lysophosphatidate => a 1-acyl-2-arachidonoyl-sn-glycerol 3-phosphate + coenzyme A
- Rhea 37439: a 1-acyl-sn-glycero-3-phosphate + (5Z,8Z,11Z,14Z)-eicosatetraenoyl-CoA = a 1-acyl-2-(5Z,8Z,11Z,14Z)-eicosatetraenoyl-sn-glycero-3-phosphate + CoA
